# CAP superfamily
Organism: Homo sapiens
Source: HGNC, mainclass

Members (4):
1. GLIPR2, PI15, PI16, R3HDML